Cartoon of an engineered cell
Toward Engineering Synthetic Microbial Metabolism. George H. McArthur, et al. J Biomed Biotechnol. 2010;2010:459760. PMC2796345, F2

Cartoon of an engineered cell. Four distinct strategies have been combined to illustrate a synthetic biology approach to metabolic engineering. The engineered pathway is encoded by a synthetic operon designed from standard parts/components including tunable intergenic regions (TIGRs) that provide differential control over mRNA stability []. An upstream device/module, a transcriptional modular AND gate acts as a master regulator by requiring two separate inputs to turn on expression of the pathway []. The enzymes have been tagged with a peptide ligand that binds them to a synthetic protein scaffold, forming a complex of colocalized pathway enzymes []. The central metabolism of the host/chassis has been modified to interface with the engineered system/network, providing a sufficient flux of necessary precursors and cofactors as well as increased transporters to facilitate product secretion []. This image was generated in TinkerCell.
